A biochemical reaction

Equation
GTP + Valienol 1-phosphate <=> Diphosphate + GDP-valienol

Compounds
- Diphosphate (C00013, H4P2O7)
- GTP (C00044, C10H16N5O14P3)
- Valienol 1-phosphate (C21367, C7H13O8P)
- GDP-valienol (C21368, C17H25N5O15P2)

Substrate-product pairs
- Valienol 1-phosphate / GDP-valienol (RC00002)

Pathways
- Acarbose and validamycin biosynthesis (map00525)
- Biosynthesis of secondary metabolites (map01110)

The reaction described above: GTP:valienol-1-phosphate guanylyltransferase
KEGG reaction R11402

Enzymes
- valienol-1-phosphate guanylyltransferase (EC 2.7.7.91)

Orthologs
- valienol-1-phosphate guanylyltransferase (acbR, vldB, K20427)

Cross-references
- RHEA: 26058
